mir181c (ZFIN:ZDB-MIRNAG-041228-14)
Organism: Danio rerio
Type: Gene Ontology causal activity model

Annotated activities:
- mir181c acts causally upstream of or within miRNA-mediated post-transcriptional gene silencing [author statement without traceable support: PMID 12624257]
- mir181c has no recorded molecular function [no data found: GO_REF:0000015]
Other statements:
- mir181c has no recorded location [no data found: GO_REF:0000015]